Organism: Cyanothece sp. (strain PCC 7425 / ATCC 29141)

Sub-pathway: CO(2) and NH(3) from urea (urease route)
Step 1 of 1: Urease subunit gamma, gene ureA (Cyan7425_2271), UniProt B8HW52, EC 3.5.1.5
  urea + 2 H2O + H(+) = hydrogencarbonate + 2 NH4(+) [RHEA:20557]
  Location: Cytoplasm
  Evidence for the pathway: by sequence model
Step 1 of 1: Urease subunit beta, gene ureB (Cyan7425_2270), UniProt B8HW51, EC 3.5.1.5
  urea + 2 H2O + H(+) = hydrogencarbonate + 2 NH4(+) [RHEA:20557]
  Location: Cytoplasm
  Evidence for the pathway: by sequence model
Step 1 of 1: Urease subunit alpha, gene ureC (Cyan7425_2269), UniProt B8HW50, EC 3.5.1.5
  urea + 2 H2O + H(+) = hydrogencarbonate + 2 NH4(+) [RHEA:20557]
  Cofactors: Ni cation
  Location: Cytoplasm
  Evidence for the pathway: by sequence model

Pathway: urea degradation (nitrogen metabolism) in Cyanothece sp. (strain PCC 7425 / ATCC 29141).
